Pathway figure: Novel mutation of SATB2 inhibits odontogenesis of human dental pulp stem cells through Wnt/Beta-catenin signaling pathway
Paper: A novel mutation of SATB2 inhibits odontogenesis of human dental pulp stem cells through Wnt/β-catenin signaling pathway. Tianyi Xin, et al. Stem Cell Res Ther. 2021;12:595. PMC8642962, F6
Automatic matches of the figure's words to Homo sapiens gene names (unchecked): SATB2, CTNNB1, DKK1

Caption: Schematic showing SATB2 mutation inhibits odontogenesis of hDPSCs through Wnt/β-catenin signaling pathway by regulating DKK1 and histone demethylase JHDM1D, thus leading to the phenotype of tooth agenesis
